Benzfetamine (INN)
KEGG drug D07514
Also called: Benzphetamine

Properties:
  Formula: C17H21N
  Exact mass: 239.1674
  Mol weight: 239.35

Efficacy:
  Appetite suppressant

Targets:
  SLC18A2 (VMAT2)
  SLC6A2 (NAT1)
  SLC6A3 (DAT1)

Pathways of the targets:
  Synaptic vesicle cycle (hsa04721)
  Serotonergic synapse (hsa04726)
  Dopaminergic synapse (hsa04728)

Class:
  Gastrointestinal agent
  DG01705  Anoretic
  DG01704  Phenethylamine anorexic

Classification:
  Drug groups > Gastrointestinal agent > DG01705  Anoretic > DG01704  Phenethylamine anorexic > DG01755  Benzfetamine
  Target-based classification of drugs > Transporters > Solute carrier family > SLC6 > SLC6A2 (NAT1)
  Target-based classification of drugs > Transporters > Solute carrier family > SLC6 > SLC6A3 (DAT1)
  Target-based classification of drugs > Transporters > Solute carrier family > SLC18 > SLC18A2 (VMAT2)
  Narcotics and psychotropics in Japan [br08308.html] > Psychotropics by Cabinet order Article 3 (78 substances)

Comment:
  Amfetamine analogus
  Same as: C07538
  Chemical structure group: DG01755
  Product (DG01755): D07515<US>

Cross-references:
  CAS: 156-08-1
  PubChem: 51091837
  LigandBox: D07514
  NIKKAJI: J215.740C
